# (D/LAra)1 (D/LRha)1
KEGG glycan G12498

[Properties]
* Mass: 296.3
* Composition: (D/LAra)1 (D/LRha)1

[Cross-references]
* CCSD
* GlyTouCan: G69461NQ
* JCGGDB: JCGG-STR028726
